Pathway figure: Proposed mechanisms by which loss of TRAF2 in keratinocytes causes a psoriasis-like skin inflammation
Paper: TRAF2 regulates TNF and NF-κB signalling to suppress apoptosis and skin inflammation independently of Sphingosine kinase 1. Nima Etemadi, et al. eLife. 2015;4:e10592. PMC4769158, F11
Possible Homo sapiens genes, matched automatically to the figure's text: TNF, TRAF2, REL, MICE

Caption: (A) In normal wild-type skin TNF signalling might be activated by local penetration of bacteria into the epidermis. This will induce TNF, presumably by keratinocytes themselves or other resident cells such as Langerhans cells, and promotes canonical NF-κB signalling, inflammatory cytokine production and expression of prosurvival genes. If this response nullifies the threat, TNF signalling is turned off and homeostasis of the skin is maintained. (B) In the absence of TRAF2 in keratinocytes, TNF production can induce apoptotic cell death. This cell death, possibly because of the release of DAMPs, recruits neutrophils and other inflammatory cells to the skin and causes epidermal hyperplasia. Loss of TRAF2 also causes constitutive non-canonical NF-κB activation in viable keratinocytes, which increases the production and release of inflammatory cytokines, including TNF. Thus, TRAF2-deficient keratinocytes do not need to be stimulated by bacteria to produce TNF, and TNF-induced death sets up a potentially vicious cycle of inflammation. (C) Concomitant deletion of Tnf in mice with Traf2-deficient keratinocytes breaks this vicious cycle and prevents apoptosis of keratinocytes and early onset of the psoriasis-like phenotype. (D) In the absence of TNF, Traf2-deficient keratinocytes still produce inflammatory cytokines via the non-canonical NF-κB pathway that ultimately generate the same psoriasis-like phenotype in mice but with slower onset. These cytokines recruit inflammatory immune cells to the skin, including neutrophils and IFNγ+ T cells.DOI: http://dx.doi.org/10.7554/eLife.10592.015
